Map3k7 (mitogen-activated protein kinase kinase kinase 7)
Mus musculus, TRRUST v2

Content: regulatory links found by sentence-based text mining and checked by hand

Activated targets (1):
- Nfkb1 (nuclear factor of kappa light polypeptide gene enhancer in B cells 1, p105): PMID 16186825
